Houttuynia cordata Thunb: An Ethnopharmacological Review
Houttuynia cordata Thunb: An Ethnopharmacological Review. Zhao Wu, et al. Front Pharmacol. 2021;12:714694. PMC8440972, F3

The antitumour effects of H. cordata. H. cordata might suppress multiple tumours mainly by inhibiting the NRF2 signalling pathway and promoting the process of apoptosis.

Text mining of the figure suggests these Homo sapiens genes: KEAP1, BAX, NDUFA13
